RHEA:45124: acarbose 7(IV)-phosphotransferase

Enzyme classification: EC 2.7.1.187, acarbose 7(IV)-phosphotransferase
Equation: acarbose + ATP = acarbose 7(IV)-phosphate + ADP + H(+)
Left side:
- acarbose [acarbose(1+)]: CHEBI:84363; formula C25H44NO18, charge 1; SMILES C[C@H]1O[C@H](O[C@H]2[C@H](O)[C@@H](O)[C@@H](O[C@H]3[C@H](O)[C@@H](O)C(O)O[C@@H]3CO)O[C@@H]2CO)[C@H](O)[C@@H](O)[C@@H]1[NH2+][C@H]1C=C(CO)[C@@H](O)[C@H](O)[C@H]1O
- ATP [ATP(4−)]: CHEBI:30616; formula C10H12N5O13P3, charge -4; SMILES Nc1ncnc2c1ncn2[C@@H]1O[C@H](COP(=O)([O-])OP(=O)([O-])OP(=O)([O-])[O-])[C@@H](O)[C@H]1O
Right side:
- acarbose 7(IV)-phosphate [acarbose 7IV-phosphate(1−)]: CHEBI:84975; formula C25H43NO21P, charge -1; SMILES C[C@H]1O[C@H](O[C@H]2[C@H](O)[C@@H](O)[C@@H](O[C@H]3[C@H](O)[C@@H](O)C(O)O[C@@H]3CO)O[C@@H]2CO)[C@H](O)[C@@H](O)[C@@H]1[NH2+][C@H]1C=C(COP(=O)([O-])[O-])[C@@H](O)[C@H](O)[C@H]1O
- ADP [ADP(3−)]: CHEBI:456216; formula C10H12N5O10P2, charge -3; SMILES Nc1ncnc2c1ncn2[C@@H]1O[C@H](COP(=O)([O-])OP(=O)([O-])[O-])[C@@H](O)[C@H]1O
- H(+) [hydron]: CHEBI:15378; formula H, charge 1; SMILES [H+]
Reaction SMILES (left to right): C[C@H]1O[C@H](O[C@H]2[C@H](O)[C@@H](O)[C@@H](O[C@H]3[C@H](O)[C@@H](O)C(O)O[C@@H]3CO)O[C@@H]2CO)[C@H](O)[C@@H](O)[C@@H]1[NH2+][C@H]1C=C(CO)[C@@H](O)[C@H](O)[C@H]1O.NC1=NC=NC2=C1N=CN2[C@@H]1O[C@H](COP(=O)([O-])OP(=O)([O-])OP(=O)([O-])[O-])[C@@H](O)[C@H]1O>>C[C@H]1O[C@H](O[C@H]2[C@H](O)[C@@H](O)[C@@H](O[C@H]3[C@H](O)[C@@H](O)C(O)O[C@@H]3CO)O[C@@H]2CO)[C@H](O)[C@@H](O)[C@@H]1[NH2+][C@H]1C=C(COP(=O)([O-])[O-])[C@@H](O)[C@H](O)[C@H]1O.NC1=NC=NC2=C1N=CN2[C@@H]1O[C@H](COP(=O)([O-])OP(=O)([O-])[O-])[C@@H](O)[C@H]1O.[H+]
Status: approved, chemically balanced.
Cross-references: KEGG R11184; MetaCyc RXN-16280

Enzymes curated in Swiss-Prot (1 proteins, 1 organisms):
- Actinoplanes sp. (strain ATCC 31044 / CBS 674.73 / SE50/110): acbK, Acarbose 7(IV)-phosphotransferase (Q8RMD4; experimental; PMID:11937512)

Literature: PMID:8784426, PMID:8784428, PMID:11937512
